Transcriptional regulator Kaiso (gene ZBTB33, UniProt Q8BN78, HMDBP12762); also called Zinc finger and BTB domain-containing protein 33

Organism: Mus musculus
Specific function: Transcriptional regulator with bimodal DNA-binding specificity. Binds to methylated CpG dinucleotides in the consensus sequence 5'-CGCG-3' and also binds to the non-methylated consensus sequence 5'-CTGCNA-3' also known as the consensus kaiso binding site (KBS). May recruit the N-CoR repressor complex to promote histone deacetylation and the formation of repressive chromatin structures in target gene promoters. Contributes to the repression of target genes of the Wnt signaling pathway. May also activate transcription of a subset of target genes by the recruitment of CTNND2. Represses expression of MMP7 in conjunction with transcriptional corepressors CBFA2T3, CBFA2T2 and RUNX1T1 (By similarity).
Domains: BTB (PF00651)

Associated metabolites
CpG dinucleotides

Gene Ontology
Biological process: negative regulation of transcription, DNA-dependent; regulation of transcription from RNA polymerase II promoter; Wnt receptor signaling pathway; transcription, DNA-dependent
Cellular component: nucleus; plasma membrane; nucleolus; cytosol; nucleoplasm
Molecular function: methyl-CpG binding; metal ion binding; DNA-binding transcription repressor activity, RNA polymerase II-specific; sequence-specific double-stranded DNA binding; sequence-specific DNA binding; RNA polymerase II core promoter proximal region sequence-specific DNA binding

References
PMID 16141072, PMID 10207085, PMID 12087177, PMID 15138284, PMID 15564377, PMID 15282317, PMID 15817151, PMID 15953356